Fur4 regulated endocytosis
Endocytosis of nutrient transporters in fungi: The ART of connecting signaling and trafficking. Cláudia Barata-Antunes, et al. Comput Struct Biotechnol J. 2021;19:1713-1737. PMC8050425, F6

Schematic representation of Fur4 regulated endocytosis. Under uracil starvation conditions, Fur4 is localized at the PM, preferentially inside the MCCs and the LID sequence is in close contact with the intracellular loops of Fur4. Addition of uracil elicits conformational changes sensed by the LID, triggering Fur4 exit from MCCs and exposing the degron sequence to Art-Rsp5 complexes. This ultimately leads to Fur4 ubiquitylation, internalization and degradation via the MVB pathway , , , . PM, plasma membrane; Ura, uracil; OF, outward-facing; IF, inward-facing; MCC, membrane compartment containing the arginine permease Can1; Ub, ubiquitylation; P, phosphorylation; ARTs, arrestin-related trafficking adaptors; LID, loop interaction domain; H+, proton. Dashed lines represent predicted regulation and signals (+) and (−) represent activation and inhibition, respectively.

Candidate Homo sapiens genes, from OCR of the figure and alias matching: MCC, AGRP, LSP1, NEDD4L, SERPINB4, ABCC8
